Relations of Homo sapiens MYLK2 in PhosphoSitePlus, through Pathway Commons

MYLK2 controls phosphorylation of MEF2C [PMID 21556048].